Biosynthesis of folate

Organism: Bacillus subtilis 168
Source: SubtiWiki functional category

Parent categories: Metabolism > Additional metabolic pathways > Biosynthesis of cofactors

Genes and their functions:
- dfrA (BSU_21810): biosynthesis of folate
   product: dihydrofolate reductase
   EC: 1.5.1.3
   reaction: (6S)-5,6,7,8-tetrahydrofolate + NADP+ => 7,8-dihydrofolate + H+ + NADPH (according to UniProt)
   essential: yes
- folB (BSU_00780): biosynthesis of folate
   product: dihydroneopterin aldolase
   EC: 4.1.2.25
   reaction: 7,8-dihydroneopterin => 6-hydroxymethyl-7,8-dihydropterin + glycolaldehyde (according to UniProt)
   essential: yes
- folC (BSU_28080): biosynthesis of folate
   product: folyl-polyglutamate synthetase
   EC: 6.3.2.17
   reaction: 7,8-dihydropteroate + ATP + L-glutamate => 7,8-dihydrofolate + ADP + H+ + phosphate (according to UniProt); (6S)-5,6,7,8-tetrahydrofolyl-(γ-L-Glu)n + ATP + L-glutamate => (6S)-5,6,7,8-tetrahydrofolyl-(γ-L-Glu)n+1 + ADP + H+ + phosphate (according to UniProt)
   localization: cytoplasm (according to UniProt)
   essential: yes
- folE (BSU_22780): biosynthesis of folate and queuosine
   product: GTP cyclohydrolase IA
   EC: 3.5.4.16
   reaction: GTP + H2O => 7,8-dihydroneopterin 3'-triphosphate + formate + H+ (according to UniProt)
   cofactors: zinc-dependent enzyme [PMID 19767425]
   effectors: the interaction with ZagA/ZTP facilitates the supply of zinc to FolE under conditions of zinc limitation, and thus enzymatic activity [PMID 31132310]
   essential: yes
- folEB (BSU_03340): biosynthesis of folate and queuosine
   product: zinc-independent GTP cyclohydrolase IB
   EC: 3.5.4.16
   reaction: GTP + H2O => 7,8-dihydroneopterin 3'-triphosphate + formate + H+ (according to UniProt)
   cofactors: activated by a variety of divalent cations [PMID 19767425]
- folK (BSU_00790): biosynthesis of folate
   product: 2-amino-4-hydroxy-6-hydroxymethyldihydropteridine diphosphokinase
   EC: 2.7.6.3
   reaction: 6-hydroxymethyl-7,8-dihydropterin + ATP => (7,8-dihydropterin-6-yl)methyl diphosphate + AMP + H+ (according to UniProt)
   essential: yes
- pabA (BSU_00750): biosynthesis of folate and tryptophan
   product: para-aminobenzoate synthase (subunit B)/ anthranilate synthase (subunit II) glutamine amidotransferase (subunit B) and anthranilate synthase (subunit II)
   EC: 2.6.1.85
   reaction: chorismate + L-glutamine => anthranilate + pyruvate + L-glutamate (according to UniProt)
- pabB (BSU_00740): biosynthesis of folate
   product: para-aminobenzoate synthase (subunit A)
   EC: 2.6.1.85
   reaction: Chorismate + L-glutamine => 4-amino-4-deoxychorismate + L-glutamate (according to UniProt)
- pabC (BSU_00760): biosynthesis of folate
   product: aminodeoxychorismate lyase
   EC: 4.1.3.38
   reaction: 4-amino-4-deoxychorismate => 4-aminobenzoate + pyruvate (according to UniProt)
   cofactors: PLP
   localization: cytoplasm (according to UniProt)
- sul (BSU_00770): biosynthesis of folate
   product: dihydropteroate synthase
   EC: 2.5.1.15
   reaction: (2-amino-4-hydroxy-7,8-dihydropteridin-6-yl)methyl diphosphate + 4-aminobenzoate => diphosphate + dihydropteroate (according to UniProt)
   localization: cytoplasm (according to UniProt)
   essential: yes
